MNXR103796: RE3119

Reaction: (7Z,10Z,13Z,16Z,19Z)-docosapentaenoyl-CoA + NADP(+) = H(+) + (2E,7Z,10Z,13Z,16Z,19Z)-docosahexaenoyl-CoA + NADPH
Mass and charge balanced.
Compounds:
- (7Z,10Z,13Z,16Z,19Z)-docosapentaenoyl-CoA (MNXM1104511; chebi:73870), C43H64N7O17P3S, charge -4, SMILES CC/C=C\C/C=C\C/C=C\C/C=C\C/C=C\CCCCCC(=O)SCCNC(=O)CCNC(=O)[C@H](O)C(C)(C)COP(=O)([O-])OP(=O)([O-])OC[C@H]1O[C@@H](N2C=NC3=C2N=CN=C3N)[C@H](O)[C@@H]1OP(=O)([O-])[O-]
- NADP(+) (MNXM5; chebi:58349), C21H25N7O17P3, charge -3, SMILES NC(=O)C1=CC=C[N+]([C@@H]2O[C@H](COP(=O)([O-])OP(=O)([O-])OC[C@H]3O[C@@H](N4C=NC5=C4N=CN=C5N)[C@H](OP(=O)([O-])[O-])[C@@H]3O)[C@@H](O)[C@H]2O)=C1
- H(+) (MNXM1; mnx:PROTON), H, charge 1, SMILES [H+]
- (2E,7Z,10Z,13Z,16Z,19Z)-docosahexaenoyl-CoA (MNXM730934; chebi:76461), C43H62N7O17P3S, charge -4, SMILES CC/C=C\C/C=C\C/C=C\C/C=C\C/C=C\CCC/C=C/C(=O)SCCNC(=O)CCNC(=O)[C@H](O)C(C)(C)COP(=O)([O-])OP(=O)([O-])OC[C@H]1O[C@@H](N2C=NC3=C2N=CN=C3N)[C@H](O)[C@@H]1OP(=O)([O-])[O-]
- NADPH (MNXM738702; chebi:57783), C21H26N7O17P3, charge -4, SMILES NC(=O)C1=CN([C@@H]2O[C@H](COP(=O)([O-])OP(=O)([O-])OC[C@H]3O[C@@H](N4C=NC5=C4N=CN=C5N)[C@H](OP(=O)([O-])[O-])[C@@H]3O)[C@@H](O)[C@H]2O)C=CC1

The same reaction in each source database:
- BiGG RE3119C (RE3119): Nicotinamide adenine dinucleotide phosphate + Clupanodonyl CoA = H+ + Nicotinamide adenine dinucleotide phosphate - reduced + 2-trans-7,10,13,16,19-all-cis-docosahexaenoyl-CoA
- Rhea 39467: (2E,7Z,10Z,13Z,16Z,19Z)-docosahexaenoyl-CoA + NADPH + H(+) = (7Z,10Z,13Z,16Z,19Z)-docosapentaenoyl-CoA + NADP(+)
- VMH RE3119C: h + Nicotinamide adenine dinucleotide phosphate - reduced + 2-trans-7,10,13,16,19-all-cis-docosahexaenoyl-CoA => Nicotinamide adenine dinucleotide phosphate + clupanodonyl CoA
- VMH RE3119R: h + Nicotinamide adenine dinucleotide phosphate - reduced + 2-trans-7,10,13,16,19-all-cis-docosahexaenoyl-CoA => Nicotinamide adenine dinucleotide phosphate + clupanodonyl CoA
